[DsbB protein]-disulfide (cpd42976) in ModelSEED biochemistry

Formed in:
- a_quinone + [DsbB protein]-dithiol <=> a quinol + [DsbB protein]-disulfide (rxn55092)
Consumed in:
- [DsbA protein]-dithiol + [DsbB protein]-disulfide <=> [DsbA protein]-disulfide + [DsbB protein]-dithiol (rxn55091)